Relations of Homo sapiens H3-3A in PhosphoSitePlus, through Pathway Commons

H3-3A has its phosphorylation controlled by AURKB [PMID 10464286, 11350965, 11856369, 12082625, 12789343, 12805238 and 21 more]; CHEK1 [PMID 15851689, 16185088, 19407812, 21712546, 21983960, 25159151 and 3 more]; DYRK1B [PMID 10644696, 20860994, 23186163, 24719451, 25814448]; DYRK2 [PMID 10644696, 20860994, 23186163, 24719451, 25814448]; DYRK3 [PMID 10644696, 20860994, 23186163, 24719451, 25814448]; FYN [PMID 10464286, 12789343, 12805238, 12912980, 14583461, 14722118 and 8 more]; PRKACA [PMID 10464286, 12789343, 12805238, 12912980, 14583461, 14722118 and 16 more].